Proposed pathway for the metabolism of efavirenz to a nephrotoxic metabolite(s), which is believed to result from activation of the cysteine conjugate, either through S-oxidation
Role of Biotransformation in Drug-Induced Toxicity: Influence of Intra- and Inter-Species Differences in Drug Metabolism. Thomas A. Baillie, et al. Drug Metab Pharmacokinet. ;26(1):15-29. PMC4675351, Figure 6
